LiuR regulon
Sphingobium japonicum UT26S, RegPrecise 3

Biological process: Branched-chain amino acid degradation
Regulator family: MerR
Regulator locus tag: SJA_C1-09700
Regulog: LiuR - Sphingomonadales
Regulator type: Transcription factor
Regulation mode: repressor
Size: 6 genes in 4 operons
Method: comparative genomics reconstruction; positions are relative to the first gene's start codon

Regulated operons:
Operon fadA-fadB
  Site: CTTTACGTAAACGTAAAT at -66 (score 5.9)
  fadA (SJA_C1-20790): acetyl-CoA acyltransferase
  fadB (SJA_C1-20800): 3-hydroxyacyl-CoA dehydrogenase
Operon SJA_C1-17900
  Sites: GTTGACGTTTTCGTAAAC at -56 (score 5.8); GTTTTCGTAAACGGAAAC at -50 (score 5.3)
  SJA_C1-17900: Acyl dehydratase
Operon liuR-acdH
  Site: CTTGACGTAAACGTAAAG at -37 (score 6.1)
  liuR (SJA_C1-09700): Predicted transcriptional regulator LiuR of leucine degradation pathway, MerR family
  acdH (SJA_C1-09690): Acyl-CoA dehydrogenase (EC 1.3.99.3)
Operon fadD
  Sites: CTTTACGCTTGCGTAAAG at -44 (score 5.3); GCTTGCGTAAAGGGAAAG at -38 (score 4.5)
  fadD (SJA_C1-12520): Long-chain-fatty-acid--CoA ligase (EC 6.2.1.3)
